Compound: 1,4-alpha-D-Glucooligosaccharide
KEGG compound C04099
Also called: 1,4-alpha-D-Glucooligosaccharide in lipopolysaccharide precursor

[Properties]
Formula: (C18H30O15)n

[Reactions]
S-Adenosyl-L-methionine + 1,4-alpha-D-Glucooligosaccharide <=> S-Adenosyl-L-homocysteine + Oligosaccharide containing 6-methyl-D-glucose units (R04396, EC 2.1.1.18)

[Cross-references]
PubChem: 6790
